(R)-pantothenate biosynthesis in Rhodopseudomonas palustris (strain BisB5)

Class: Cofactor biosynthesis

Sub-pathway: (R)-pantoate from 3-methyl-2-oxobutanoate
Step 1 of 2: 3-methyl-2-oxobutanoate hydroxymethyltransferase, gene panB (RPD_3008), UniProt Q135K5, EC 2.1.2.11
  (6R)-5,10-methylene-5,6,7,8-tetrahydrofolate + 3-methyl-2-oxobutanoate + H2O = 2-dehydropantoate + (6S)-5,6,7,8-tetrahydrofolate [RHEA:11824]
  Cofactors: Mg(2+)
  Location: Cytoplasm
  Function: Catalyzes the reversible reaction in which hydroxymethyl group from 5,10-methylenetetrahydrofolate is transferred onto alpha-ketoisovalerate to form ketopantoate.
  Evidence for the pathway: by sequence model

Sub-pathway: (R)-pantothenate from (R)-pantoate and beta-alanine
Step 1 of 1: Pantothenate synthetase, gene panC (RPD_3063), UniProt Q135F0, EC 6.3.2.1
  (R)-pantoate + beta-alanine + ATP = (R)-pantothenate + AMP + diphosphate + H(+) [RHEA:10912]
  Location: Cytoplasm
  Function: Catalyzes the condensation of pantoate with beta-alanine in an ATP-dependent reaction via a pantoyl-adenylate intermediate.
  Evidence for the pathway: by sequence model
